Candidate Homo sapiens genes, from OCR of the figure and alias matching: NPS, BDNF, EPO

Caption: Therapeutic targets for brain injury for nanoparticle mediated drug delivery. Brain injury leads to a cascade of secondary damage events (denoted in grey boxes). These secondary injuries are potential targets for therapeutics where NP delivery may be useful. Potential interventions strategies are highlighted with red/green/blue font where inhibitors/blocking agents are in red, neuroprotective agents via pathway modulation in green, and targeting ligands in blue.
Paper: Nanoparticle-based therapeutics for brain injury. Vimala N. Bharadwaj, et al. Adv Healthc Mater. ;7(1):10.1002/adhm.201700668. PMC5903677, F3
Pathway figure: Therapeutic targets for brain injury for nanoparticle mediated drug delivery
